EC 1.1.1.442: 20beta-hydroxysteroid dehydrogenase (BRENDA)
Reaction: 20beta-dihydrocortisol + NAD+ = cortisol + NADH + H+
Class: Oxidoreductases > Acting on the CH-OH group of donors > With NAD+ or NADP+ as acceptor
Synonyms: 20beta-HSDH, desE